Dimethyl Sulfoxide
Cricetulus griseus, Comparative Toxicogenomics Database, MeSH D004121

Effects on cell and tissue processes:
- Dimethyl Sulfoxide results in increased positive regulation of necrotic cell death, in CHO Cells (PMID 9727944)
